RHEA:65280: 3-O-[alpha-Neu5Ac-(2->3)-beta-D-Gal-(1->3)-alpha-D-GalNAc]-L-Ser-[protein] + CMP-N-acetyl-beta-neuraminate = a 3-O-{alpha-Neu5Ac-(2->3)-beta-D-Gal-(1->3)-[alpha-Neu5Ac-(2->6)]-alpha-D-GalNAc}-L-seryl-[protein] + CMP + H(+)

Left side:
- 3-O-[alpha-Neu5Ac-(2->3)-beta-D-Gal-(1->3)-alpha-D-GalNAc]-L-Ser-[protein]: GENERIC:16760; reactive part N-acetyl-alpha-neuraminosyl-(2->3)-beta-D-galactosyl-(1->3)-N-acetyl-alpha-D-galactosaminyl-(1<->1')-L-serine residue (CHEBI:156395)
- CMP-N-acetyl-beta-neuraminate [CMP-N-acetyl-β-neuraminate(2−)]: CHEBI:57812; formula C20H29N4O16P, charge -2; SMILES CC(=O)N[C@H]1[C@H]([C@H](O)[C@H](O)CO)O[C@](OP(=O)([O-])OC[C@H]2O[C@@H](n3ccc(N)nc3=O)[C@H](O)[C@@H]2O)(C(=O)[O-])C[C@@H]1O
Right side:
- a 3-O-{alpha-Neu5Ac-(2->3)-beta-D-Gal-(1->3)-[alpha-Neu5Ac-(2->6)]-alpha-D-GalNAc}-L-seryl-[protein]: GENERIC:16761; reactive part a 3-O-{N-acetyl-alpha-neuraminosyl-(2->3)-beta-D-galactosyl-(1->3)-[N-acetyl-alpha-neuraminosyl-(2->6)]-N-acetyl-alpha-D-galactosaminyl}-L-serine residue (CHEBI:156397)
- CMP [cytidine 5'-monophosphate(2−)]: CHEBI:60377; formula C9H12N3O8P, charge -2; SMILES Nc1ccn([C@@H]2O[C@H](COP(=O)([O-])[O-])[C@@H](O)[C@H]2O)c(=O)n1
- H(+) [hydron]: CHEBI:15378; formula H, charge 1; SMILES [H+]
Reaction SMILES (left to right): *N[C@@H](CO[C@H]1O[C@H](CO)[C@H](O)[C@H](O[C@@H]2O[C@H](CO)[C@H](O)[C@H](O[C@]3(C(=O)[O-])C[C@H](O)[C@@H](NC(C)=O)[C@]([H])([C@H](O)[C@H](O)CO)O3)[C@H]2O)[C@H]1NC(C)=O)C(*)=O.[H][C@@]1([C@H](O)[C@H](O)CO)O[C@](OP(=O)([O-])OC[C@H]2O[C@@H](N3C=CC(N)=NC3=O)[C@H](O)[C@@H]2O)(C(=O)[O-])C[C@H](O)[C@H]1NC(C)=O>>*N[C@@H](CO[C@H]1O[C@H](CO[C@]2(C(=O)[O-])C[C@H](O)[C@@H](NC(C)=O)[C@]([H])([C@H](O)[C@H](O)CO)O2)[C@H](O)[C@H](O[C@@H]2O[C@H](CO)[C@H](O)[C@H](O[C@]3(C(=O)[O-])C[C@H](O)[C@@H](NC(C)=O)[C@]([H])([C@H](O)[C@H](O)CO)O3)[C@H]2O)[C@H]1NC(C)=O)C(*)=O.NC1=NC(=O)N([C@@H]2O[C@H](COP(=O)([O-])[O-])[C@@H](O)[C@H]2O)C=C1.[H+]
Status: approved, chemically balanced.
Gene Ontology function: GO:0047290 alpha-N-acetylneuraminyl-2,3-beta-galactosyl-1,3-N-acetyl-galactosaminide 6-alpha-sialyltransferase activity
Specific form of: an alpha-Neu5Ac-(2->3)-beta-D-Gal-(1->3)-D-GlcNAc derivative + CMP-N-acetyl-beta-neuraminate = an alpha-Neu5Ac-(2->3)-beta-D-Gal-(1->3)-[alpha-Neu5Ac-(2->6)]-D-GlcNAc derivative + CMP + H(+) (RHEA:53896)

Enzymes curated in Swiss-Prot (8 proteins, 4 organisms):
- Homo sapiens (Human): ST6GALNAC3, Alpha-N-acetylgalactosaminide alpha-2,6-sialyltransferase 3 (Q8NDV1; physiological direction left-to-right; experimental; PMID:16169874, PMID:17123352); ST6GALNAC6, Alpha-N-acetylgalactosaminide alpha-2,6-sialyltransferase 6 (Q969X2; physiological direction left-to-right; experimental; PMID:17123352); ST6GALNAC4, Alpha-N-acetyl-neuraminyl-2,3-beta-galactosyl-1,3-N-acetyl-galactosaminide alpha-2,6-sialyltransferase (Q9H4F1; physiological direction left-to-right; by similarity)
- Mus musculus (Mouse): St6galnac6, Alpha-N-acetylgalactosaminide alpha-2,6-sialyltransferase 6 (Q9JM95; physiological direction left-to-right; by similarity); St6galnac4, Alpha-N-acetyl-neuraminyl-2,3-beta-galactosyl-1,3-N-acetyl-galactosaminide alpha-2,6-sialyltransferase (Q9R2B6; physiological direction left-to-right; experimental; PMID:10207017); St6galnac3, Alpha-N-acetylgalactosaminide alpha-2,6-sialyltransferase 3 (Q9WUV2; physiological direction left-to-right; experimental; PMID:10207017)
- Bos taurus (Bovine): ST6GALNAC6, Alpha-N-acetylgalactosaminide alpha-2,6-sialyltransferase 6 (Q08E15; physiological direction left-to-right; by similarity)
- Rattus norvegicus (Rat): St6galnac3, Alpha-N-acetylgalactosaminide alpha-2,6-sialyltransferase 3 (Q64686; physiological direction left-to-right; by similarity)

Literature: PMID:17123352, PMID:10207017, PMID:10601645, PMID:16169874, PMID:8631773
